7-benzylamino-5-(2-(hydroxymethyl)propyl)amino-3-isopropyl-1(2)H-pyrazolo(4,3-d)pyrimidine
Homo sapiens, Comparative Toxicogenomics Database, MeSH C559145

7-benzylamino-5-(2-(hydroxymethyl)propyl)amino-3-isopropyl-1(2)H-pyrazolo(4,3-d)pyrimidine results in decreased activity of protein:
- CDK1, CDK2, CDK5, CDK7, CDK9 (PMID 21417417)

7-benzylamino-5-(2-(hydroxymethyl)propyl)amino-3-isopropyl-1(2)H-pyrazolo(4,3-d)pyrimidine results in decreased expression of protein:
- CCND1, CDK4, MCL1 (PMID 21417417)

7-benzylamino-5-(2-(hydroxymethyl)propyl)amino-3-isopropyl-1(2)H-pyrazolo(4,3-d)pyrimidine results in increased expression of protein:
- CDKN1A, TP53 (PMID 21417417)

7-benzylamino-5-(2-(hydroxymethyl)propyl)amino-3-isopropyl-1(2)H-pyrazolo(4,3-d)pyrimidine results in increased activity of protein:
- CASP7 (PMID 21417417)

7-benzylamino-5-(2-(hydroxymethyl)propyl)amino-3-isopropyl-1(2)H-pyrazolo(4,3-d)pyrimidine results in increased cleavage of protein:
- PARP1 (PMID 21417417)

7-benzylamino-5-(2-(hydroxymethyl)propyl)amino-3-isopropyl-1(2)H-pyrazolo(4,3-d)pyrimidine results in decreased phosphorylation of protein:
- RB1 (PMID 21417417)

Interactions in context:
- 7-benzylamino-5-(2-(hydroxymethyl)propyl)amino-3-isopropyl-1(2)H-pyrazolo(4,3-d)pyrimidine results in increased cleavage of and results in increased activity of CASP3 protein (PMID 21417417)

Effects on cell and tissue processes:
- 7-benzylamino-5-(2-(hydroxymethyl)propyl)amino-3-isopropyl-1(2)H-pyrazolo(4,3-d)pyrimidine results in increased apoptotic process, in Leukocytes, Cell Line, Tumor (PMID 21417417)
- 7-benzylamino-5-(2-(hydroxymethyl)propyl)amino-3-isopropyl-1(2)H-pyrazolo(4,3-d)pyrimidine results in increased apoptotic process, in MCF-7 Cells (PMID 21417417)
- 7-benzylamino-5-(2-(hydroxymethyl)propyl)amino-3-isopropyl-1(2)H-pyrazolo(4,3-d)pyrimidine results in decreased cell population proliferation, in MCF-7 Cells (PMID 21417417)
- 7-benzylamino-5-(2-(hydroxymethyl)propyl)amino-3-isopropyl-1(2)H-pyrazolo(4,3-d)pyrimidine results in decreased cell population proliferation, in HT29 Cells (PMID 21417417)
- 7-benzylamino-5-(2-(hydroxymethyl)propyl)amino-3-isopropyl-1(2)H-pyrazolo(4,3-d)pyrimidine results in decreased cell population proliferation, in HCT116 Cells (PMID 21417417)
- 7-benzylamino-5-(2-(hydroxymethyl)propyl)amino-3-isopropyl-1(2)H-pyrazolo(4,3-d)pyrimidine results in decreased cell population proliferation, in K562 Cells (PMID 21417417)
- 7-benzylamino-5-(2-(hydroxymethyl)propyl)amino-3-isopropyl-1(2)H-pyrazolo(4,3-d)pyrimidine results in decreased cell population proliferation, in HL-60 Cells (PMID 21417417)
- 7-benzylamino-5-(2-(hydroxymethyl)propyl)amino-3-isopropyl-1(2)H-pyrazolo(4,3-d)pyrimidine results in decreased cell population proliferation, in HeLa Cells (PMID 21417417)
- 7-benzylamino-5-(2-(hydroxymethyl)propyl)amino-3-isopropyl-1(2)H-pyrazolo(4,3-d)pyrimidine results in decreased cell population proliferation, in Breast, Cell Line, Tumor (PMID 21417417)
- 7-benzylamino-5-(2-(hydroxymethyl)propyl)amino-3-isopropyl-1(2)H-pyrazolo(4,3-d)pyrimidine results in decreased cell population proliferation, in Leukocytes, Cell Line, Tumor (PMID 21417417)
- 7-benzylamino-5-(2-(hydroxymethyl)propyl)amino-3-isopropyl-1(2)H-pyrazolo(4,3-d)pyrimidine results in decreased cell population proliferation, in Blood, Cell Line, Tumor (PMID 21417417)
- 7-benzylamino-5-(2-(hydroxymethyl)propyl)amino-3-isopropyl-1(2)H-pyrazolo(4,3-d)pyrimidine results in decreased cell population proliferation, in Bone and Bones, Cell Line, Tumor (PMID 21417417)
- 7-benzylamino-5-(2-(hydroxymethyl)propyl)amino-3-isopropyl-1(2)H-pyrazolo(4,3-d)pyrimidine results in decreased cell population proliferation, in Skin, Cell Line, Tumor (PMID 21417417)
- 7-benzylamino-5-(2-(hydroxymethyl)propyl)amino-3-isopropyl-1(2)H-pyrazolo(4,3-d)pyrimidine results in decreased cell population proliferation, in Lung, Cell Line, Tumor (PMID 21417417)
- 7-benzylamino-5-(2-(hydroxymethyl)propyl)amino-3-isopropyl-1(2)H-pyrazolo(4,3-d)pyrimidine results in decreased cell population proliferation, in Epidermis, Cell Line, Tumor (PMID 21417417)
- 7-benzylamino-5-(2-(hydroxymethyl)propyl)amino-3-isopropyl-1(2)H-pyrazolo(4,3-d)pyrimidine results in increased negative regulation of mitotic cell cycle, in MCF-7 Cells (PMID 21417417)
- 7-benzylamino-5-(2-(hydroxymethyl)propyl)amino-3-isopropyl-1(2)H-pyrazolo(4,3-d)pyrimidine results in increased negative regulation of mitotic cell cycle, in Leukocytes, Cell Line, Tumor (PMID 21417417)
